References for The Endomembrane Fusion/Trafficking (EMFST) Family (TC 1.N.7)
============================================================

Arora, D. and D. Van Damme. (2021). Motif-based endomembrane trafficking. Plant Physiol. [Epub: Ahead of Print]
Legendre-Guillemin, V., M. Metzler, M. Charbonneau, L. Gan, V. Chopra, J. Philie, M.R. Hayden, and P.S. McPherson. (2002). HIP1 and HIP12 display differential binding to F-actin, AP2, and clathrin. Identification of a novel interaction with clathrin light chain. J. Biol. Chem. 277: 19897-19904.
Mishra, S.K., N.R. Agostinelli, T.J. Brett, I. Mizukami, T.S. Ross, and L.M. Traub. (2001). Clathrin- and AP-2-binding sites in HIP1 uncover a general assembly role for endocytic accessory proteins. J. Biol. Chem. 276: 46230-46236.
Sun, S., X. Tang, Y. Guo, and J. Hu. (2021). Endoplasmic reticulum composition and form: Proteins in and out. Curr. Opin. Cell Biol. 71: 1-6. [Epub: Ahead of Print]
Waelter, S., E. Scherzinger, R. Hasenbank, E. Nordhoff, R. Lurz, H. Goehler, C. Gauss, K. Sathasivam, G.P. Bates, H. Lehrach, and E.E. Wanker. (2001). The huntingtin interacting protein HIP1 is a clathrin and α-adaptin-binding protein involved in receptor-mediated endocytosis. Hum Mol Genet 10: 1807-1817.
Zeke, A., L. Dobson, L.I. Szekeres, T. Langó, and G.E. Tusnády. (2021). PolarProtDb: A Database of Transmembrane and Secreted Proteins showing Apical-Basal Polarity. J. Mol. Biol. 433: 166705.